Pathway figure: Galactose Toxicity in Animals
Paper: Galactose Toxicity in Animals. K Lai, et al. IUBMB Life. ;61(11):1063-1074. PMC2788023, Fig. 1

Caption: Galactose metabolism is linked to UDP-glucose, UDP-galactose and inositol biosyntheses and to post-translational control of protein glycosylation and galactosylation.
